EC 2.1.2.1: glycine hydroxymethyltransferase (BRENDA) (part 5 of 11)
Reaction: 5,10-methylenetetrahydrofolate + glycine + H2O = tetrahydrofolate + L-serine

Protein in Geobacillus stearothermophilus: studied in [Ide 1992, Trivedi 2002, Jala 2002, Bhavani 2005, Bhatt 2004, Bhavani 2008, Siglioccolo 2010, Bhatt 2010, Chiba 2012]; glyA (Q7SIB6) [Pai 2009, Leng 2017]; glyA (Q7SIB6) (gene glyA) [Milano 2015]
Reaction and mechanism in Geobacillus stearothermophilus: 5,10-methylenetetrahydrofolate + glycine + H2O = tetrahydrofolate + L-serine (evidence for a direct transfer mechanism for the enzyme catalysed reaction) [Trivedi 2002]; 5,10-methylenetetrahydrofolate + glycine + H2O = tetrahydrofolate + L-serine (mechanism) [Jala 2002]
Natural substrates and products in Geobacillus stearothermophilus: L-serine + tetrahydrofolate -> glycine + 5,10-methylenetetrahydrofolate + H2O [Trivedi 2002, Jala 2002]; 5,10-methylenetetrahydrofolate + glycine + H2O -> tetrahydrofolate + L-serine [Chiba 2012]; 5,10-methylenetetrahydrofolate + glycine + H2O <=> tetrahydrofolate + L-serine [Milano 2015, Leng 2017]; tetrahydrofolate + L-serine <=> 5,10-methylenetetrahydrofolate + glycine + H2O [Leng 2017]
Substrates and products in Geobacillus stearothermophilus: L-serine + tetrahydrofolate <=> glycine + 5,10-methylenetetrahydrofolate + H2O [Trivedi 2002]; enzyme catalyses the racemization of D- and L-alanine [Trivedi 2002, Jala 2002]; L-Ser + tetrahydrofolate -> Gly + 5,10-methylenetetrahydrofolate [Bhavani 2005]; L-serine + tetrahydrofolate -> glycine + 5,10-methylenetetrahydrofolate + H2O [Pai 2009, Bhavani 2008]; SHMT also catalyses several tetrahydrofolate-independent side reactions such as cleavage of beta-hydroxy amino acids, transamination, racemization and decarboxylation [Pai 2009]; 5,10-methylenetetrahydrofolate + glycine + H2O -> tetrahydrofolate + L-serine (tetrahydrofolate-dependent SHMT activity, modeling of substrate binding, overview) [Chiba 2012]; the enzyme also exhibits tetrahydrofolate-independent aldolase activity, EC 4.1.2.5, toward beta-hydroxyamino acids, producing glycine and aldehydes [Chiba 2012]
Cofactors in Geobacillus stearothermophilus: pyridoxal 5'-phosphate [Trivedi 2002, Jala 2002, Chiba 2012, Leng 2017]; pyridoxal 5'-phosphate (mutant enzymes K226M and K226Q contain 1 mol of pyridoxal 5'-phosphate per mol of subunit. Pyridoxal 5'-phosphate is bound at the active site in an orientation different from that of the wild-type enzyme. K226 is responsible for flipping of pyridoxal 5'-phosphate from one orientation to another which is crucial for tetrahydropteroylglutamate-dependent Calpha-Cbeta bond cleavage of L-Ser) [Bhavani 2005]; pyridoxal 5'-phosphate (dependent on) [Pai 2009, Milano 2015]; pyridoxal 5'-phosphate (wild type enzyme contains 1 mol per mole of subunit) [Bhavani 2008]; 5,10-methylenetetrahydrofolate [Milano 2015]; tetrahydrofolate [Milano 2015]
KM in Geobacillus stearothermophilus: 0.7 mM for L-serine (only tetrameric form) [Jala 2002]; 0.9 mM for L-serine (only dimeric form) [Jala 2002]; 1 mM for L-serine [Jala 2002]; 0.9 mM for L-serine (wild type enzyme, at 37°C) [Pai 2009]; 1 mM for L-serine (mutant enzyme F315G, at 37°C) [Pai 2009]
kcat in Geobacillus stearothermophilus: 3.6 s-1 for L-serine (only tetrameric form) [Jala 2002]; 4.3 s-1 for L-serine [Jala 2002]; 5 s-1 for L-serine (only dimeric form) [Jala 2002]; 3.9 s-1 for L-serine (wild type enzyme, at 37°C) [Pai 2009]; 3.9 s-1 for L-serine (mutant enzyme F315G, at 37°C) [Pai 2009]
Specific activity in Geobacillus stearothermophilus: 4.1 µmol/min/mg (only tetrameric form) [Jala 2002]; 4.2 µmol/min/mg [Jala 2002]; 6.7 µmol/min/mg (only dimeric form) [Jala 2002]; 32.4 µmol/min/mg (dimeric form at 80°C) [Jala 2002]; 0.05 µmol/min/mg (mutant enzyme Y61A, using L-serine as substrate, at 37°C) [Bhavani 2008]; 5 µmol/min/mg (wild type enzyme, using L-serine as substrate, at 37°C) [Bhavani 2008]
Function in Geobacillus stearothermophilus: evolution (SHMT is a ubiquitous enzyme and its sequence and structure were conserved during divergent evolution. SHMT belongs to the fold type-I superfamily of PLP-dependent enzymes, a very complex group of proteins arising from an intricate evolutionary process) [Milano 2015]; analysis of buried water clusters in the inner region of the SHMT dimers using the enzyme crystal structure, PDB 1KKJ, molecular dynamics, overview [Milano 2015]; physiological function (SHMTs are an important group of pyridoxal-5'-phosphate-dependent enzymes that catalyze the reversible conversion of L-serine and tetrahydropteroylglutamate to glycine and 5,10-methylenetetrahydropteroylglutamate. The enzyme plays a central role in one-carbon unit metabolism. SHMT also catalyzes the H4PteGlu-independent cleavage of many 3-hydroxyamino acids and the decarboxylation of aminomalonate, at rates similar to that of H4PteGlu-dependent serine cleavage) [Milano 2015]
Variants in Geobacillus stearothermophilus: K226M (mutant enzymes is inactive, drastic rate of formation of the quinoid intermediate. It contains 1 mol of pyridoxal 5'-phosphate per mol of subunit. pyridoxal 5'-phosphate is bound at the active site in an orientation different from that of the wild-type enzyme. K-226 is responsible for flipping of pyridoxal 5'-phosphate from one orientation to another which is crucial for tetrahydropteroylglutamate-dependent Calpha-Cbeta bond cleavage of L-Ser) [Bhavani 2005]; K226Q (mutant enzymes is inactive, drastic rate of formation of the quinoid intermediate. It contains 1 mol of pyridoxal 5'-phosphate oer mol of subunit. pyridoxal 5'-phosphate is bound at the active site in an orientation different from that of the wild-type enzyme. K-226 is responsible for flipping of pyridoxal 5'-phosphate from one orientation to another which is crucial for tetrahydropteroylglutamate-dependent Calpha-Cbeta bond cleavage of L-Ser) [Bhavani 2005]; construction of chimeric enzymes by swapping the structural domains between the bsSHMT from Bacillus subtilis and the bstSHMT from Bacillus stearothermophilus and generation of the two chimeric proteins bsbstc and bstbsc. The chimeras have secondary structure, tyrosine and pyridoxal 5'-phosphate microenvironment similar to that of the wild-type proteins. The chimeras show enzymatic activity slightly higher than that of the wild-type proteins.Unlike the wild-type enzyme bsSHMT, which undergoes dissociation of native dimer into monomers at low guanidinium chloride concentrations, resulting in a non-cooperative unfolding of the enzyme, its chimera bsbstc, having the C-terminal domain of bstSHMT is resistant to low guanidinium chloride concentration and shows a guanidinium-chloride-induced cooperative unfolding from native dimer to unfolded monomer. The wild-type dimeric bstSHMT is resistant to low guanidinium chloride concentrations and shows a guanidinium chloride-induced cooperative unfolding, whereas its chimera bstbsc, having the C-terminal domain of bsSHMT, shows dissociation of native dimer into monomer at low guanidinium chloride concentrations and a guanidinium-induced non-cooperative unfolding [Bhatt 2004]; F351G (the mutation has no effect on tetrahydrofolate-independent and tetrahydrofolate-dependent activities) [Pai 2009]; N341A (the mutant is inactive for the tetrahydrofolate-dependent activity, while the mutation has no effect on tetrahydrofolate-independent activity) [Pai 2009]; Y60A (the mutant is inactive for the tetrahydrofolate-dependent activity, while the mutation has no effect on tetrahydrofolate-independent activity) [Pai 2009]
Variants in Geobacillus stearothermophilus: Y51F (the mutation results in a complete loss of tetrahydrofolate-dependent and tetrahydrofolate-independent activities) [Bhavani 2008]; Y61A (the mutation results in a complete loss of tetrahydrofolate-dependent and tetrahydrofolate independent activities) [Bhavani 2008]; generation of a chimera from Bacillus stearothermophilus and Bacillus subtilis SHMTs by domain swapping, quarternary structure analysis, overview [Bhatt 2010]; E53Q (site-directed mutagenesis, mutation of a substrate binding residue, the mutant retains tetrahydrofolate-independent aldolase activity) [Chiba 2012]; Y61A (site-directed mutagenesis, the bsSHMT mutant has lost aldolase activity to L-allo-threonine) [Chiba 2012]; Y61F (site-directed mutagenesis, the bsSHMT mutant has lost aldolase activity to L-allo-threonine) [Chiba 2012]
Subunits in Geobacillus stearothermophilus: dimer (gel filtration, crystallographic symmetry) [Trivedi 2002]; 90% dimer and 10% tetramer in the same organism, one subunit: 45000 Da, SDS-PAGE [Jala 2002]; dimer [Bhatt 2004]; dimer (x-ray crystallography) [Pai 2009]; dimer (homology modeling using the crystal structure, PDB ID 1KKJ, and comparison to SHMT from Bacillus subtilis, overview) [Bhatt 2010]; homodimer [Chiba 2012]; dimer (analysis of buried water clusters in the inner region of the SHMT dimers using the enzyme crystal structure, molecular dynamics, overview) [Milano 2015]
Molecular weight in Geobacillus stearothermophilus: 90000 Da (gel filtration) [Jala 2002]; 90000 Da (dimeric form) [Jala 2002]; 180000 Da (tetrameric form, gel filtration) [Jala 2002]
Temperature optimum in Geobacillus stearothermophilus: 80 °C (dimeric form of enzyme) [Jala 2002]
pH stability in Geobacillus stearothermophilus: recombinant wild-type bstSHMT and chimeric mutant enzyme are only merginally susceptible to proteolysis into smaller protein fragments at pH 11 and at neutral pH [Bhatt 2010]
Thermal stability in Geobacillus stearothermophilus: Tm values of enzyme and dimeric and tetrameric forms in the absence and presence of ligands [Jala 2002]; pyridoxal 5'-phosphate increases the thermal stability [Jala 2002]; L-serine increases the thermal stability [Jala 2002]; 60 °C (enzyme stable in the absence of any ligand) [Jala 2002]; 70 °C (50% loss of activity in the absence of any ligand) [Jala 2002]; 65 °C (the melting temperature of the wild type enzyme is at 65°C) [Pai 2009]
Stability in Geobacillus stearothermophilus: unlike the wild-type enzyme bsSHMT, which undergoes dissociation of native dimer into monomers at low guanidinium chloride concentrations, resulting in a non-cooperative unfolding of the enzyme, its chimera bsbstc, having the C-terminal domain of bstSHMT is resistant to low guanidinium chloride concentration and shows a guanidinium-chloride-induced cooperative unfolding from native dimer to unfolded monomer. The wild-type dimeric bstSHMT is resistant to low guanidinium chloride concentrations and shows a guanidinium chloride-induced cooperative unfolding, whereas its chimera bstbsc, having the C-terminal domain of bsSHMT, shows dissociation of native dimer into monomer at low guanidinium chloride concentrations and a guanidinium-induced non-cooperative unfolding. The C-terminal domain of dimeric SHMT plays a vital role in stabilization of the oligomeric structure of the native enzyme hence modulating its unfolding pathway [Bhatt 2004]
Crystal structure in Geobacillus stearothermophilus: internal aldimine form, external aldimine form with bound serine and glycine, ternary complex with glycine and 5-formyl tetrahydrofolate [Trivedi 2002]; crystals of K226M and K226Q mutant enzymes and of the complex of mutant enzyme K226Q with Gly or mutant enzyme K226M with Ser. Crystals are obtained by mixing 0.004 ml of protein solution 0.375 mM with 0.004 mM of reservoir solution containing 100 mM Hepes buffer, pH 7.5, 0.2 mM EDTA, 5 mM 2-mercaptoethanol, and 50% 2-methyl-2,4-pentanediol [Bhavani 2005]; mutant proteins are crystallized by the hanging drop vapor diffusion method, using 50% 2-methyl 2,4-pentanediol as the precipitant with 0.2 mM EDTA, 5 mM beta-mercaptoethanol in 100 mM HEPES (pH 7.5) [Pai 2009]; crystals of Y51F and Y61A SHMT mutants are obtained by hanging drop vapour diffusion using 50% (v/v) 2-methyl 2,4-pentanediol as the precipitant [Bhavani 2008]
Cloning in Geobacillus stearothermophilus: expression in Escherichia coli [Ide 1992, Trivedi 2002, Jala 2002]; expressed in Escherichia coli BL21(DE3) cells [Pai 2009, Bhavani 2008]; expression of wild-type and chimeric mutant in Escherichia coli strain BL21 (DE3) [Bhatt 2010]
Purification in Geobacillus stearothermophilus: gene cloned and expressed in Escherichia coli [Ide 1992, Jala 2002]; chimeric enzymes [Bhatt 2004]; ammonium sulfate precipitation, DEAE-cellulose column chromatography, gel filtration [Pai 2009]; ammonium sulfate precipitation and DEAE-cellulose column chromatography [Bhavani 2008]
Application in Geobacillus stearothermophilus: medicine (enzyme is a potential target for cancer chemotherapy) [Trivedi 2002]; drug development (the enzyme represents a potential target for chemotherapeutics) [Milano 2015]
Names used in Geobacillus stearothermophilus: SHMT [Bhavani 2005, Pai 2009, Bhavani 2008, Siglioccolo 2010, Bhatt 2010, Chiba 2012, Milano 2015, Leng 2017]; bstSHMT [Bhatt 2004]; serine hydroxymethyltransferase [Pai 2009, Bhavani 2008, Siglioccolo 2010, Bhatt 2010, Chiba 2012, Milano 2015, Leng 2017]

Protein in Rattus norvegicus: studied in [Masuda 1987, Ogawa 2000, Lewis 2005, Scheer 2005]; Wistar strain [Ogawa 1981]
Reaction and mechanism in Rattus norvegicus: 5,10-methylenetetrahydrofolate + glycine + H2O = tetrahydrofolate + L-serine (enzyme exhibits threonine aldolase activity (EC 4.1.2.5), but the two enzymes are distinct) [Ogawa 2000]
Natural substrates and products in Rattus norvegicus: L-serine + tetrahydrofolate -> glycine + 5,10-methylenetetrahydrofolate + H2O (major pathway for production of C1-units of 5,10-methylenetetrahydrofolate) [Masuda 1987, Ogawa 2000]; L-serine + tetrahydrofolate -> glycine + 5,10-methylenetetrahydrofolate + H2O (catalyzes interconversion of serine and glycine) [Ogawa 1981]; low activity in placenta suggests that placental conversion of serine to glycine is not a major source of fetal glycine [Lewis 2005]; 5,10-methylenetetrahydrofolate + glycine + H2O <=> tetrahydrofolate + L-Ser (the enzyme is a major source of one-carbon units for cellular metabolism. Potential for disruption of SHMT-mediated one-carbon metabolism by inadequate vitamin B-6 intake) [Scheer 2005]
Substrates and products in Rattus norvegicus: L-serine + tetrahydrofolate <=> glycine + 5,10-methylenetetrahydrofolate + H2O [Masuda 1987, Ogawa 1981]; no: L-threonine [Masuda 1987, Ogawa 1981]; no: D-serine [Masuda 1987, Ogawa 1981]; no: D-allothreonine [Masuda 1987, Ogawa 1981]; no: D-threonine [Masuda 1987]; enzyme catalyzes the pyridoxal 5'-phosphate dependent reversible cleavage of 3-hydroxy-alpha-amino acids [Ogawa 1981]; enzyme transaminates D-alanine to pyruvate and pyridoxamine phosphate [Ogawa 1981, Ogawa 2000]; L-serine + tetrahydrofolate -> glycine + 5,10-methylenetetrahydrofolate + H2O [Ogawa 2000]; review and comparison of enzyme activity, threonine aldolase and allothreonine aldolase activity from various sources [Ogawa 2000]
Cofactors in Rattus norvegicus: pyridoxal 5'-phosphate (requirement, 4 mol per mol enzyme) [Masuda 1987, Ogawa 1981]; tetrahydrofolate (requirement with L-serine or L-2-methylserine as substrate) [Masuda 1987]; tetrahydrofolate [Ogawa 1981]; pyridoxal 5'-phosphate [Ogawa 2000]; pyridoxal 5'-phosphate (dependent on) [Scheer 2005]
Inhibitors (-) in Rattus norvegicus: beta-Alanine (weak) [Masuda 1987]; beta-Aminoalanine [Masuda 1987]; glycine [Masuda 1987]; L-alanine [Masuda 1987]; L-amino acids (weak, e.g. L-aspartic acid, ornithine, lysine, methionine, phenylalanine, homoserine, threonine, 4-aminobutyric acid) [Masuda 1987]; L-cysteine (mitochondrial enzyme) [Masuda 1987]; L-serine (strong) [Masuda 1987]; not: mercaptopropionic acid, mercaptoethanolamine; not: valine, leucine, glutamic acid, 3-hydroxybutyric acid [Masuda 1987]; D-alanine (inactivates enzyme by converting the enzyme bound pyridoxal 5'-phosphate to pyridoxamine phosphate in a transamination reaction) [Ogawa 1981]; 4-chloro-L-threonine [Ogawa 2000]
KM in Rattus norvegicus: 0.15-0.9 mM for L-serine [Masuda 1987]
Specific activity in Rattus norvegicus: 7.19 µmol/min/mg [Ogawa 1981]; review [Ogawa 2000]
Localisation in Rattus norvegicus: cytoplasm [Masuda 1987, Ogawa 1981]; mitochondrion [Masuda 1987, Ogawa 1981]; comparison of cytosolic and mitochondrial forms of enzyme [Masuda 1987]; isozymes in cytosol and mitochondria [Ogawa 1981]; antigenically related [Ogawa 1981]; cytosol (from rat liver fed dietary pyridoxine ranging from adequate to deficient levels, 2-0 mg pyridoxine per kg diet. SHMT activity increases with increasing dietary pyridoxine concentrations) [Scheer 2005]; mitochondrion (from rat liver fed dietary pyridoxine ranging from adequate to deficient levels, 2-0 mg pyridoxine per kg diet. SHMT activity increases with increasing dietary pyridoxine concentrations. The mitochondrial isoenzyme comprises about 70% of the total activity) [Scheer 2005]
Source tissue in Rattus norvegicus: placenta (low activity) [Lewis 2005]; liver (from rats fed dietary pyridoxine ranging from adequare to deficient levels, 2-0 mg pyridoxine per kg diet) [Scheer 2005]
Subunits in Rattus norvegicus: homotetramer (4 * 54000, SDS-PAGE) [Masuda 1987]; homotetramer (4 * 56300, cytosol, SDS-PAGE) [Ogawa 1981]; homotetramer (4 * 53700, mitochondria, SDS-PAGE) [Ogawa 1981]; homotetramer (review) [Ogawa 2000]
Molecular weight in Rattus norvegicus: 54000 Da (4 * 54000, SDS-PAGE) [Masuda 1987]; 220000 Da (gel filtration) [Masuda 1987]; 53700 Da (4 * 53700, mitochondria, SDS-PAGE) [Ogawa 1981]; 56300 Da (4 * 56300, cytosol, SDS-PAGE) [Ogawa 1981]; 200000-204000 Da (mitochondria, gel filtration, PAGE, amino acid composition) [Ogawa 1981]; 216000 Da (cytosol, PAGE) [Ogawa 1981]; 230000 Da (cytosol, amino acid composition, gel filtration) [Ogawa 1981]; review [Ogawa 2000]
pH optimum in Rattus norvegicus: pI, cytosolic enzyme: 4.5, pI, mitochondrial enzyme: 4.8 [Masuda 1987]; 6.8-8 [Masuda 1987]; pI, cytosolic enzyme: 4.95, pI, mitochondrial enzyme: 5.3 [Ogawa 1981]
Purification in Rattus norvegicus: affinity chromatography on L-adsorbent Sepharose [Masuda 1987]
Names used in Rattus norvegicus: SHMT [Lewis 2005, Scheer 2005]; serine hydroxymethyltransferase [Scheer 2005]

Protein in Streptococcus thermophilus: glyA (Q5M0B4) [Hernandez 2015]
Natural substrates and products in Streptococcus thermophilus: 5,10-methylenetetrahydrofolate + glycine + H2O <=> tetrahydrofolate + L-serine [Hernandez 2015]; tetrahydrofolate + L-serine <=> 5,10-methylenetetrahydrofolate + glycine + H2O [Hernandez 2015]
Substrates and products in Streptococcus thermophilus: D-alanine + (benzyloxy)acetaldehyde + H2O -> (3R)-4-(benzyloxy)-3-hydroxy-L-isovaline + (3S)-4-(benzyloxy)-3-hydroxy-L-isovaline [Hernandez 2015]; D-alanine + 2-fluorobenzaldehyde + H2O -> (2S,3S)-2-amino-3-(2-fluorophenyl)-3-hydroxy-2-methylpropanoic acid + (2S,3R)-2-amino-3-(2-fluorophenyl)-3-hydroxy-2-methylpropanoic acid [Hernandez 2015]; D-alanine + 3-phenylpropanal + H2O -> (3S)-3-hydroxy-2-methyl-5-phenyl-L-norvaline + (3R)-3-hydroxy-2-methyl-5-phenyl-L-norvaline [Hernandez 2015]; D-alanine + 4-(benzyloxy)butanal + H2O -> (3R)-3-hydroxy-4-(3-phenylpropoxy)-L-isovaline + (3S)-3-hydroxy-4-(3-phenylpropoxy)-L-isovaline [Hernandez 2015]; D-alanine + 4-chlorobenzaldehyde + H2O -> (2S,3S)-2-amino-3-(4-chlorophenyl)-3-hydroxy-2-methylpropanoic acid + (2S,3R)-2-amino-3-(4-chlorophenyl)-3-hydroxy-2-methylpropanoic acid [Hernandez 2015]; D-alanine + 4-formylphenyl acetate + H2O -> (2S,3S)-3-[4-(acetyloxy)phenyl]-2-amino-3-hydroxy-2-methylpropanoic acid + (2S,3R)-3-[4-(acetyloxy)phenyl]-2-amino-3-hydroxy-2-methylpropanoic acid [Hernandez 2015]; D-alanine + 4-hydroxybenzaldehyde + H2O -> (2S,3S)-2-amino-3-hydroxy-3-(4-hydroxyphenyl)-2-methylpropanoic acid + (2S,3R)-2-amino-3-hydroxy-3-(4-hydroxyphenyl)-2-methylpropanoic acid [Hernandez 2015]; D-alanine + 4-nitrobenzaldehyde + H2O -> (2S,3S)-2-amino-3-hydroxy-2-methyl-3-(4-nitrophenyl)propanoic acid + (2S,3R)-2-amino-3-hydroxy-2-methyl-3-(4-nitrophenyl)propanoic acid [Hernandez 2015]; D-alanine + benzaldehyde + H2O -> (2S,3S)-2-amino-3-hydroxy-2-methyl-3-phenylpropanoic acid + (2S,3R)-2-amino-3-hydroxy-2-methyl-3-phenylpropanoic acid [Hernandez 2015]; D-alanine + benzyl (2-oxoethyl)carbamate + H2O -> (3S)-4-[[(benzyloxy)carbonyl]amino]-3-hydroxy-L-isovaline + (3R)-4-[[(benzyloxy)carbonyl]amino]-3-hydroxy-L-isovaline [Hernandez 2015]; D-alanine + benzyl (3-oxopropyl)carbamate + H2O -> (3S)-N6-[(benzyloxy)carbonyl]-3-hydroxy-2-methyl-L-lysine + (2S,3R)-2-amino-6-[[(benzyloxy)carbonyl]amino]-3-hydroxy-2-methylhexanoic acid [Hernandez 2015]; D-alanine + benzyl [(2R)-1-oxopropan-2-yl]carbamate + H2O -> (3S)-N6-[(benzyloxy)carbonyl]-3-hydroxy-2-methyl-L-lysine + (3R)-N6-[(benzyloxy)carbonyl]-3-hydroxy-2-methyl-L-lysine [Hernandez 2015]; D-alanine + benzyl [(2S)-1-oxopropan-2-yl]carbamate + H2O -> (3S,4S)-4-([(benzyloxy)carbonyl]amino)-3-hydroxy-2-methyl-L-norvaline + (3R,4S)-4-([(benzyloxy)carbonyl]amino)-3-hydroxy-2-methyl-L-norvaline [Hernandez 2015]; D-alanine + pentafluorobenzaldehyde + H2O -> (2S,3S)-2-amino-3-hydroxy-2-methyl-3-(pentafluorophenyl)propanoic acid + (2S,3R)-2-amino-3-hydroxy-2-methyl-3-(pentafluorophenyl)propanoic acid [Hernandez 2015]
Substrates and products in Streptococcus thermophilus: D-alanine + phenoxyacetaldehyde + H2O -> (3R)-3-hydroxy-4-phenoxy-L-isovaline + (3S)-3-hydroxy-4-phenoxy-L-isovaline [Hernandez 2015]; D-alanine + phenylacetaldehyde + H2O -> (3S)-3-hydroxy-4-phenyl-L-isovaline + (3R)-3-hydroxy-4-phenyl-L-isovaline [Hernandez 2015]; D-serine + (benzyloxy)acetaldehyde + H2O -> (3R)-4-(benzyloxy)-2',3-dihydroxy-L-isovaline + (3S)-4-(benzyloxy)-2',3-dihydroxy-L-isovaline [Hernandez 2015]; D-serine + 2-fluorobenzaldehyde + H2O -> (2S,3S)-2-amino-3-(2-fluorophenyl)-3-hydroxy-2-(hydroxymethyl)propanoic acid + (2S,3R)-2-amino-3-(2-fluorophenyl)-3-hydroxy-2-(hydroxymethyl)propanoic acid [Hernandez 2015]; D-serine + 3-phenylpropanal + H2O -> (3S)-3-hydroxy-2-(hydroxymethyl)-5-phenyl-L-norvaline + (3R)-3-hydroxy-2-(hydroxymethyl)-5-phenyl-L-norvaline [Hernandez 2015]; D-serine + 4-(benzyloxy)butanal + H2O -> (3S)-4-[[(benzyloxy)carbonyl]amino]-2',3-dihydroxy-L-isovaline + (3S)-2',3-dihydroxy-4-(3-phenylpropoxy)-L-isovaline [Hernandez 2015]; D-serine + 4-chlorobenzaldehyde + H2O -> (2S,3S)-2-amino-3-(4-chlorophenyl)-3-hydroxy-2-(hydroxymethyl)propanoic acid + (2S,3R)-2-amino-3-(4-chlorophenyl)-3-hydroxy-2-(hydroxymethyl)propanoic acid [Hernandez 2015]; D-serine + 4-formylphenyl acetate + H2O -> (2S,3S)-3-[4-(acetyloxy)phenyl]-2-amino-3-hydroxy-2-(hydroxymethyl)propanoic acid + (2S,3R)-3-[4-(acetyloxy)phenyl]-2-amino-3-hydroxy-2-(hydroxymethyl)propanoic acid [Hernandez 2015]; D-serine + 4-hydroxybenzaldehyde + H2O -> (2S,3S)-2-amino-3-hydroxy-2-(hydroxymethyl)-3-(4-hydroxyphenyl)propanoic acid + (2S,3R)-2-amino-3-hydroxy-2-(hydroxymethyl)-3-(4-hydroxyphenyl)propanoic acid [Hernandez 2015]; D-serine + 4-nitrobenzaldehyde + H2O -> (2S,3S)-2-amino-3-hydroxy-2-(hydroxymethyl)-3-(4-nitrophenyl)propanoic acid + (2S,3R)-2-amino-3-hydroxy-2-(hydroxymethyl)-3-(4-nitrophenyl)propanoic acid [Hernandez 2015]; D-serine + benzaldehyde + H2O -> (2S,3S)-2-amino-3-hydroxy-2-(hydroxymethyl)-3-phenylpropanoic acid + (2S,3R)-2-amino-3-hydroxy-2-(hydroxymethyl)-3-phenylpropanoic acid [Hernandez 2015]; D-serine + benzyl (2-oxoethyl)carbamate + H2O -> (3S)-4-[[(benzyloxy)carbonyl]amino]-2',3-dihydroxy-L-isovaline + (3R)-4-[[(benzyloxy)carbonyl]amino]-2',3-dihydroxy-L-isovaline [Hernandez 2015]; D-serine + benzyl (3-oxopropyl)carbamate + H2O -> (3S)-N6-[(benzyloxy)carbonyl]-3-hydroxy-2-(hydroxymethyl)-L-lysine + (3R)-N6-[(benzyloxy)carbonyl]-3-hydroxy-2-(hydroxymethyl)-L-lysine [Hernandez 2015]; D-serine + benzyl [(2R)-1-oxopropan-2-yl]carbamate + H2O -> (3S,4R)-4-[[(benzyloxy)carbonyl]amino]-3-hydroxy-2-(hydroxymethyl)-L-norvaline + (3R,4R)-4-[[(benzyloxy)carbonyl]amino]-3-hydroxy-2-(hydroxymethyl)-L-norvaline [Hernandez 2015]
Substrates and products in Streptococcus thermophilus: D-serine + benzyl [(2S)-1-oxopropan-2-yl]carbamate + H2O -> (3S,4S)-4-[[(benzyloxy)carbonyl]amino]-3-hydroxy-2-(hydroxymethyl)-L-norvaline + (3R,4S)-4-[[(benzyloxy)carbonyl]amino]-3-hydroxy-2-(hydroxymethyl)-L-norvaline [Hernandez 2015]; D-serine + pentafluorobenzaldehyde + H2O -> (2S,3S)-2-amino-3-hydroxy-2-(hydroxymethyl)-3-(pentafluorophenyl)propanoic acid + (2S,3R)-2-amino-3-hydroxy-2-(hydroxymethyl)-3-(pentafluorophenyl)propanoic acid [Hernandez 2015]; D-serine + phenoxyacetaldehyde + H2O -> (3R)-2',3-dihydroxy-4-phenoxy-L-isovaline + (3S)-2',3-dihydroxy-4-phenoxy-L-isovaline [Hernandez 2015]; D-serine + phenylacetaldehyde + H2O -> (3S)-2',3-dihydroxy-4-phenyl-L-isovaline + (3R)-2',3-dihydroxy-4-phenyl-L-isovaline [Hernandez 2015]; glycine + (benzyloxy)acetaldehyde + H2O -> (2S,3R)-2-amino-4-(benzyloxy)-3-hydroxybutanoic acid + (2S,3S)-2-amino-4-(benzyloxy)-3-hydroxybutanoic acid [Hernandez 2015]; glycine + 2-fluorobenzaldehyde + H2O -> (2S,3S)-2-amino-3-(2-fluorophenyl)-3-hydroxypropanoic acid + (2S,3R)-2-amino-3-(2-fluorophenyl)-3-hydroxypropanoic acid [Hernandez 2015]; glycine + 3-phenylpropanal + H2O -> (3S)-3-hydroxy-5-phenyl-L-norvaline + (3R)-3-hydroxy-5-phenyl-L-norvaline [Hernandez 2015]; glycine + 4-(benzyloxy)butanal + H2O -> (2S,3R)-2-amino-3-hydroxy-4-(3-phenylpropoxy)butanoic acid + (2S,3S)-2-amino-3-hydroxy-4-(3-phenylpropoxy)butanoic acid [Hernandez 2015]; glycine + 4-chlorobenzaldehyde + H2O -> (2S,3S)-2-amino-3-(4-chlorophenyl)-3-hydroxypropanoic acid + (2S,3R)-2-amino-3-(4-chlorophenyl)-3-hydroxypropanoic acid [Hernandez 2015]; glycine + 4-formylphenyl acetate + H2O -> (2S,3S)-3-[4-(acetyloxy)phenyl]-2-amino-3-hydroxypropanoic acid + (2S,3R)-3-[4-(acetyloxy)phenyl]-2-amino-3-hydroxypropanoic acid [Hernandez 2015]; glycine + 4-hydroxybenzaldehyde + H2O -> (2S,3S)-2-amino-3-hydroxy-3-(4-hydroxyphenyl)propanoic acid + (2S,3R)-2-amino-3-hydroxy-3-(4-hydroxyphenyl)propanoic acid [Hernandez 2015]; glycine + 4-nitrobenzaldehyde + H2O -> (2S,3S)-2-amino-3-hydroxy-3-(4-nitrophenyl)propanoic acid + (2S,3R)-2-amino-3-hydroxy-3-(4-nitrophenyl)propanoic acid [Hernandez 2015]; glycine + benzaldehyde + H2O -> (2S,3S)-2-amino-3-hydroxy-3-phenylpropanoic acid + (2S,3R)-2-amino-3-hydroxy-3-phenylpropanoic acid [Hernandez 2015]; glycine + benzyl (2-oxoethyl)carbamate + H2O -> (2S,3S)-2-amino-4-[[(benzyloxy)carbonyl]amino]-3-hydroxybutanoic acid + (2S,3R)-2-amino-4-[[(benzyloxy)carbonyl]amino]-3-hydroxybutanoic acid [Hernandez 2015]
Substrates and products in Streptococcus thermophilus: glycine + benzyl (3-oxopropyl)carbamate + H2O -> (2S,3S)-2-amino-6-[[(benzyloxy)carbonyl]amino]-3-hydroxyhexanoic acid + (2S,3R)-2-amino-6-[[(benzyloxy)carbonyl]amino]-3-hydroxyhexanoic acid [Hernandez 2015]; glycine + benzyl [(2R)-1-oxopropan-2-yl]carbamate + H2O -> (2S,3S,4R)-2-amino-4-[[(benzyloxy)carbonyl]amino]-3-hydroxy-2-methylpentanoic acid + (2S,3S,4R)-2-amino-4-[[(benzyloxy)carbonyl]amino]-3-hydroxypentanoic acid [Hernandez 2015]; glycine + benzyl [(2S)-1-oxopropan-2-yl]carbamate + H2O -> (2S,3R,4S)-2-amino-4-[[(benzyloxy)carbonyl]amino]-3-hydroxypentanoic acid + (2S,3S,4S)-2-amino-4-[[(benzyloxy)carbonyl]amino]-3-hydroxypentanoic acid [Hernandez 2015]; glycine + pentafluorobenzaldehyde + H2O -> (2S,3S)-2-amino-3-hydroxy-3-(pentafluorophenyl)propanoic acid + (2S,3R)-2-amino-3-hydroxy-3-(pentafluorophenyl)propanoic acid [Hernandez 2015]; glycine + phenoxyacetaldehyde + H2O -> (2S,3R)-2-amino-3-hydroxy-4-phenoxybutanoic acid + (2S,3S)-2-amino-3-hydroxy-4-phenoxybutanoic acid [Hernandez 2015]; glycine + phenylacetaldehyde + H2O -> (2S,3S)-2-amino-3-hydroxy-4-phenylbutanoic acid + (2S,3R)-2-amino-3-hydroxy-4-phenylbutanoic acid [Hernandez 2015]
Cofactors in Streptococcus thermophilus: pyridoxal 5'-phosphate (dependent on) [Hernandez 2015]
Variants in Streptococcus thermophilus: Y55T (the variant tolerates aromatic and aliphatic aldehydes as well as hydroxy- and nitrogen-containing aldehydes as acceptors) [Hernandez 2015]
Names used in Streptococcus thermophilus: L-serine hydroxymethyltransferase [Hernandez 2015]; SHMT [Hernandez 2015]

References:
[Ide 1992] Ide, H.; Hamaguchi, K.; Kobata, S.; Murakami, A.; Kimura, Y.; Makino, K.; Kamada, M.; Miyamoto, S.; Nagaya, T.; et al. Purification of serine hydroxymethyltransferase from Bacillus stearothermophilus with ion-exchange high-performance liquid chromatography (1992), J. Chromatogr., 596, 203-209.
[Masuda 1987] Masuda, T.; Sakamoto, M.; Nishizaki, I.; Hayashi, H.; Yamamoto, M.; Wada, H. Affinity purification and characterization of serine hydroxymethyltransferases from rat liver (1987), J. Biochem., 101, 643-652.
[Ogawa 1981] Ogawa, H.; Fujioka, M. Purification and characterization of cytosolic and mitochondrial serine hydroxymethyltransferases from rat liver (1981), J. Biochem., 90, 381-390.
[Trivedi 2002] Trivedi, V.; Gupta, A.; Jala, V.R.; Saravanan, P.; Rao, G.S.J.; Rao, N.A.; Savithri, H.S.; Subramanya, H.S. Crystal structure of binary and ternary complexes of serine hydroxymethyltransferase from Bacillus stearothermophilus: insights into the catalytic mechanism (2002), J. Biol. Chem., 277, 17161-17169.
[Jala 2002] Jala, V.R.; Prakash, V.; Rao, N.A.; Savithri, H.S. Overexpression and characterization of dimeric and tetrameric forms of recombinant serine hydroxymethyltransferase from Bacillus stearothermophilus (2002), J. Biosci., 27, 233-242.
[Ogawa 2000] Ogawa, H.; Gomi, T.; Fujioka, M. Serine hydroxymethyltransferase and threonine aldolase: are they identical? (2000), Int. J. Biochem. Cell Biol., 32, 289-301.
[Bhavani 2005] Bhavani, S.; Trivedi, V.; Jala, V.R.; Subramanya, H.S.; Kaul, P.; Prakash, V.; Appaji Rao, N.; Savithri, H.S. Role of Lys-226 in the catalytic mechanism of Bacillus stearothermophilus serine hydroxymethyltransferase--crystal structure and kinetic studies (2005), Biochemistry, 44, 6929-6937.
[Lewis 2005] Lewis, R.M.; Godfrey, K.M.; Jackson, A.A.; Cameron, I.T.; Hanson, M.A. Low serine hydroxymethyltransferase activity in the human placenta has important implications for fetal glycine supply (2005), J. Clin. Endocrinol. Metab., 90, 1594-1598.
[Scheer 2005] Scheer, J.B.; Mackey, A.D.; Gregory, J.F., 3rd Activities of hepatic cytosolic and mitochondrial forms of serine hydroxymethyltransferase and hepatic glycine concentration are affected by vitamin B-6 intake in rats (2005), J. Nutr., 135, 233-238.
[Bhatt 2004] Bhatt, A.N.; Khan, M.Y.; Bhakuni, V. The C-terminal domain of dimeric serine hydroxymethyltransferase plays a key role in stabilization of the quaternary structure and cooperative unfolding of protein: domain swapping studies with enzymes having high sequence identity (2004), Protein Sci., 13, 2184-2195.
[Pai 2009] Pai, V.R.; Rajaram, V.; Bisht, S.; Bhavani, B.S.; Rao, N.A.; Murthy, M.R.; Savithri, H.S. Structural and functional studies of Bacillus stearothermophilus serine hydroxymethyltransferase: the role of Asn(341), Tyr(60) and Phe(351) in tetrahydrofolate binding (2009), Biochem. J., 418, 635-642.
[Bhavani 2008] Bhavani, B.S.; Rajaram, V.; Bisht, S.; Kaul, P.; Prakash, V.; Murthy, M.R.; Appaji Rao, N.; Savithri, H.S. Importance of tyrosine residues of Bacillus stearothermophilus serine hydroxymethyltransferase in cofactor binding and L-allo-Thr cleavage (2008), FEBS J., 275, 4606-4619.
[Siglioccolo 2010] Siglioccolo, A.; Bossa, F.; Pascarella, S. Structural adaptation of serine hydroxymethyltransferase to low temperatures (2010), Int. J. Biol. Macromol., 46, 37-46.
[Bhatt 2010] Bhatt, A.N.; Bhakuni, V.; Kumar, A.; Khan, M.Y.; Siddiqi, M.I. Alkaline pH-dependent differential unfolding characteristics of mesophilic and thermophilic homologs of dimeric serine hydroxymethyltransferase (2010), Biochim. Biophys. Acta, 1804, 1294-1300.
[Chiba 2012] Chiba, Y.; Terada, T.; Kameya, M.; Shimizu, K.; Arai, H.; Ishii, M.; Igarashi, Y. Mechanism for folate-independent aldolase reaction catalyzed by serine hydroxymethyltransferase (2012), FEBS J., 279, 504-514.
[Milano 2015] Milano, T.; Di Salvo, M.L.; Angelaccio, S.; Pascarella, S. Conserved water molecules in bacterial serine hydroxymethyltransferases (2015), Protein Eng. Des. Sel., 28, 415-426.
[Hernandez 2015] Hernandez, K.; Zelen, I.; Petrillo, G.; Uson, I.; Wandtke, C.M.; Bujons, J.; Joglar, J.; Parella, T.; Clapes, P. Engineered L-serine hydroxymethyltransferase from Streptococcus thermophilus for the synthesis of alpha,alpha-dialkyl-alpha-amino acids (2015), Angew. Chem. Int. Ed. Engl., 54, 3013-3017 .
[Leng 2017] Leng, F.; Wu, L.Y.; Lu, C.; Pan, X.M. Determinants of thermostability in serine hydroxymethyltransferase identified by principal component analysis (2017), Sci. Rep., 7, 46463 .